EC 1.3.3.6: acyl-CoA oxidase

Reaction catalysed:
- a 2,3-saturated acyl-CoA + O2 = a (2E)-enoyl-CoA + H2O2
Comments:
- Acts on CoA derivatives of fatty acids with chain length from C8 to C18.
Class: Oxidoreductases (EC 1.-.-.-) > Acting on the CH-CH group of donors (EC 1.3.-.-) > With oxygen as acceptor (EC 1.3.3.-)
Rhea reactions: a 2,3-saturated acyl-CoA + O2 = a (2E)-enoyl-CoA + H2O2 (RHEA:38959)
Cofactors recorded on its proteins: FAD (39)
Pathways recorded on its proteins:
- Lipid metabolism; peroxisomal fatty acid beta-oxidation (32)

Swiss-Prot proteins (40 in 22 organisms):
- Arabidopsis thaliana (Mouse-ear cress): ACX1.2 (Q9ZQP2), ACX3.2 (Q9LMI7), ACX1 (O65202), ACX2 (O65201), ACX3 (P0CZ23), ACX4 (Q96329), At3g06690 (P0CZ24)
- Bos taurus (Bovine): ACOX1 (Q3SZP5)
- Caenorhabditis elegans: acox-1.1 (O62140)
- Candida glabrata (strain ATCC 2001 / BCRC 20586 / JCM 3761 / NBRC 0622 / NRRL Y-65 / CBS 138) (Yeast) (Nakaseomyces glabratus): POX1 (Q6FY63)
- Candida maltosa (Yeast): POX2 (Q00468), POX4 (P05335)
- Candida tropicalis (Yeast): POX2 (P11356), POX4 (P06598), POX5 (P08790)
- Cavia porcellus (Guinea pig): ACOX1 (Q9Z1N0)
- Cucurbita maxima (Pumpkin) (Winter squash): Acx (O64894)
- Debaryomyces hansenii (strain ATCC 36239 / CBS 767 / BCRC 21394 / JCM 1990 / NBRC 0083 / IGC 2968) (Yeast) (Torulaspora hansenii): POX1 (Q6BRD5)
- Dictyostelium discoideum (Social amoeba): acox1 (Q54GQ6)
- Drosophila melanogaster (Fruit fly): Acox1 (Q7KML2)
- Eremothecium gossypii (strain ATCC 10895 / CBS 109.51 / FGSC 9923 / NRRL Y-1056) (Yeast) (Ashbya gossypii): POX1 (Q756A9)
- Homo sapiens (Human): ACOX1 (Q15067), ACOX2 (Q99424), ACOX3 (O15254)
- Kluyveromyces lactis (strain ATCC 8585 / CBS 2359 / DSM 70799 / NBRC 1267 / NRRL Y-1140 / WM37) (Yeast) (Candida sphaerica): POX1 (Q6CKK7)
- Komagataella pastoris (Yeast) (Pichia pastoris): POX1 (Q9Y7B1)
- Mus musculus (Mouse): Acox1 (Q9R0H0), Acox2 (Q9QXD1), Acox3 (Q9EPL9)
- Oryctolagus cuniculus (Rabbit): ACOX2 (O02767)
- Phascolarctos cinereus (Koala): ACOX1 (Q8HYL8)
- Pongo abelii (Sumatran orangutan) (Pongo pygmaeus abelii): ACOX1 (Q5RC19), ACOX3 (Q5RAU0)
- Rattus norvegicus (Rat): Acox1 (P07872), Acox2 (P97562), Acox3 (Q63448)
- Saccharomyces cerevisiae (strain ATCC 204508 / S288c) (Baker's yeast): POX1 (P13711)
- Yarrowia lipolytica (strain CLIB 122 / E 150) (Yeast) (Candida lipolytica): POX1 (O74934), POX2 (O74935), POX3 (O74936)
